MIR4440 (Homo sapiens): relations recorded in Comparative Toxicogenomics Database

MIR4440 is affected by Lactic Acid [PMID 30851411]; chromium(6+) [PMID 35101437]; decabromodiphenyl ether [PMID 34166751].